Curated chemical-gene interactions, Comparative Toxicogenomics Database (part 3 of 9)
Organism: Rattus norvegicus

- [the compound co-treated with perfluorooctanoic acid] results in increased expression of COL5A3 mRNA (PMID 35163327)
- [the compound co-treated with perfluorooctanoic acid] results in increased expression of COL6A5 mRNA (PMID 35163327)
- [the compound co-treated with perfluorooctanoic acid] results in increased expression of COL6A6 mRNA (PMID 35163327)
- [the compound co-treated with perfluorooctanoic acid] results in decreased expression of COL7A1 mRNA (PMID 35163327)
- [the compound co-treated with perfluorooctanoic acid] results in increased expression of COL8A1 mRNA (PMID 35163327)
- [the compound co-treated with perfluorooctanoic acid] results in decreased expression of COL9A1 mRNA (PMID 35163327)
- [the compound co-treated with perfluorooctanoic acid] results in decreased expression of COL9A2 mRNA (PMID 35163327)
- [the compound co-treated with perfluorooctanoic acid] results in increased expression of COPZ2 mRNA (PMID 35163327)
- [the compound co-treated with perfluorooctanoic acid] results in increased expression of CORIN mRNA (PMID 35163327)
- [the compound co-treated with perfluorooctanoic acid] results in decreased expression of CORO2A mRNA (PMID 35163327)
- [the compound co-treated with perfluorooctanoic acid] results in increased expression of CORO2B mRNA (PMID 35163327)
- [the compound co-treated with perfluorooctanoic acid] results in decreased expression of COX18 mRNA (PMID 35163327)
- [the compound co-treated with perfluorooctanoic acid] results in increased expression of COX4I1 mRNA (PMID 35163327)
- [the compound co-treated with perfluorooctanoic acid] results in decreased expression of COX6A2 mRNA (PMID 35163327)
- [the compound co-treated with perfluorooctanoic acid] results in decreased expression of COX6B2 mRNA (PMID 35163327)
- [the compound co-treated with perfluorooctanoic acid] affects the expression of COX7C mRNA (PMID 35163327)
- [the compound co-treated with perfluorooctanoic acid] results in decreased expression of COX8B mRNA (PMID 35163327)
- [the compound co-treated with perfluorooctanoic acid] results in increased expression of CP mRNA (PMID 35163327)
- [the compound co-treated with perfluorooctanoic acid] results in increased expression of CPA1 mRNA (PMID 35163327)
- [the compound co-treated with perfluorooctanoic acid] results in increased expression of CPA2 mRNA (PMID 35163327)
- [the compound co-treated with perfluorooctanoic acid] results in increased expression of CPE mRNA (PMID 35163327)
- [the compound co-treated with perfluorooctanoic acid] results in decreased expression of CPLANE1 mRNA (PMID 35163327)
- [the compound co-treated with perfluorooctanoic acid] results in decreased expression of CPM mRNA (PMID 35163327)
- [the compound co-treated with perfluorooctanoic acid] results in increased expression of CPNE2 mRNA (PMID 35163327)
- [the compound co-treated with perfluorooctanoic acid] results in decreased expression of CPNE7 mRNA (PMID 35163327)
- [the compound co-treated with perfluorooctanoic acid] results in increased expression of CPNE8 mRNA (PMID 35163327)
- [the compound co-treated with perfluorooctanoic acid] results in increased expression of CPPED1 mRNA (PMID 35163327)
- [the compound co-treated with perfluorooctanoic acid] results in increased expression of CPT1A mRNA (PMID 35163327)
- [the compound co-treated with perfluorooctanoic acid] results in increased expression of CPT1B mRNA (PMID 35163327)
- [the compound co-treated with perfluorooctanoic acid] results in increased expression of CPZ mRNA (PMID 35163327)
- [the compound co-treated with perfluorooctanoic acid] results in decreased expression of CRABP2 mRNA (PMID 35163327)
- [the compound co-treated with perfluorooctanoic acid] results in increased expression of CRADD mRNA (PMID 35163327)
- [the compound co-treated with perfluorooctanoic acid] results in decreased expression of CRCT1 mRNA (PMID 35163327)
- [the compound co-treated with perfluorooctanoic acid] results in decreased expression of CREB3L4 mRNA (PMID 35163327)
- [the compound co-treated with perfluorooctanoic acid] results in decreased expression of CRIP1 mRNA (PMID 35163327)
- [the compound co-treated with perfluorooctanoic acid] results in decreased expression of CRNN mRNA (PMID 35163327)
- [the compound co-treated with perfluorooctanoic acid] results in increased expression of CRTAC1 mRNA (PMID 35163327)
- [the compound co-treated with perfluorooctanoic acid] results in decreased expression of CRY1 mRNA (PMID 35163327)
- [the compound co-treated with perfluorooctanoic acid] results in increased expression of CRY2 mRNA (PMID 35163327)
- [the compound co-treated with perfluorooctanoic acid] affects the expression of CRYAB mRNA (PMID 35163327)
- [the compound co-treated with perfluorooctanoic acid] results in decreased expression of CSAP1 mRNA (PMID 35163327)
- [the compound co-treated with perfluorooctanoic acid] results in decreased expression of CSDC2 mRNA (PMID 35163327)
- [the compound co-treated with perfluorooctanoic acid] results in increased expression of CSF1 mRNA (PMID 35163327)
- [the compound co-treated with perfluorooctanoic acid] results in increased expression of CSGALNACT1 mRNA (PMID 35163327)
- [the compound co-treated with perfluorooctanoic acid] results in increased expression of CSGALNACT2 mRNA (PMID 35163327)
- [the compound co-treated with perfluorooctanoic acid] results in increased expression of CSN1S2A mRNA (PMID 35163327)
- [the compound co-treated with perfluorooctanoic acid] results in increased expression of CSN2 mRNA (PMID 35163327)
- [the compound co-treated with perfluorooctanoic acid] results in increased expression of CSPG4 mRNA (PMID 35163327)
- [the compound co-treated with perfluorooctanoic acid] results in decreased expression of CSPG5 mRNA (PMID 35163327)
- [the compound co-treated with perfluorooctanoic acid] results in increased expression of CSRP2 mRNA (PMID 35163327)
- [the compound co-treated with perfluorooctanoic acid] results in decreased expression of CSRP3 mRNA (PMID 35163327)
- [the compound co-treated with perfluorooctanoic acid] results in decreased expression of CTBP2 mRNA (PMID 35163327)
- [the compound co-treated with perfluorooctanoic acid] results in increased expression of CTBS mRNA (PMID 35163327)
- [the compound co-treated with perfluorooctanoic acid] results in increased expression of CTSD mRNA (PMID 35163327)
- [the compound co-treated with perfluorooctanoic acid] results in decreased expression of CTSK mRNA (PMID 35163327)
- [the compound co-treated with perfluorooctanoic acid] results in increased expression of CTSW mRNA (PMID 35163327)
- [the compound co-treated with perfluorooctanoic acid] results in decreased expression of CTXN1 mRNA (PMID 35163327)
- [the compound co-treated with perfluorooctanoic acid] results in increased expression of CUBN mRNA (PMID 35163327)
- [the compound co-treated with perfluorooctanoic acid] results in decreased expression of CWH43 mRNA (PMID 35163327)
- [the compound co-treated with perfluorooctanoic acid] results in decreased expression of CX3CL1 mRNA (PMID 35163327)
- [the compound co-treated with perfluorooctanoic acid] results in increased expression of CXCL1 mRNA (PMID 35163327)
- [the compound co-treated with perfluorooctanoic acid] results in increased expression of CXCL10 mRNA (PMID 35163327)
- [the compound co-treated with perfluorooctanoic acid] results in increased expression of CXCL11 mRNA (PMID 35163327)
- [the compound co-treated with perfluorooctanoic acid] results in increased expression of CXCL12 mRNA (PMID 35163327)
- [the compound co-treated with perfluorooctanoic acid] results in decreased expression of CXCL17 mRNA (PMID 35163327)
- [the compound co-treated with perfluorooctanoic acid] results in decreased expression of CXXC4 mRNA (PMID 35163327)
- [the compound co-treated with perfluorooctanoic acid] results in increased expression of CYB5R3 mRNA (PMID 35163327)
- [the compound co-treated with perfluorooctanoic acid] affects the expression of CYC1 mRNA (PMID 35163327)
- [the compound co-treated with perfluorooctanoic acid] results in increased expression of CYGB mRNA (PMID 35163327)
- [the compound co-treated with perfluorooctanoic acid] results in decreased expression of CYP11B3 mRNA (PMID 35163327)
- [the compound co-treated with perfluorooctanoic acid] results in increased expression of CYP2D1 mRNA (PMID 35163327)
- [the compound co-treated with perfluorooctanoic acid] results in decreased expression of CYP2E1 mRNA (PMID 35163327)
- [the compound co-treated with perfluorooctanoic acid] results in increased expression of CYP4B1 mRNA (PMID 35163327)
- [the compound co-treated with perfluorooctanoic acid] affects the expression of CYP4F18 mRNA (PMID 35163327)
- [the compound co-treated with perfluorooctanoic acid] results in increased expression of CYYR1 mRNA (PMID 35163327)
- [the compound co-treated with perfluorooctanoic acid] results in decreased expression of DA2-19 mRNA (PMID 35163327)
- [the compound co-treated with perfluorooctanoic acid] results in increased expression of DAGLB mRNA (PMID 35163327)
- [the compound co-treated with perfluorooctanoic acid] results in increased expression of DAP mRNA (PMID 35163327)
- [the compound co-treated with perfluorooctanoic acid] results in increased expression of DAPK2 mRNA (PMID 35163327)
- [the compound co-treated with perfluorooctanoic acid] affects the expression of DAPL1 mRNA (PMID 35163327)
- [the compound co-treated with perfluorooctanoic acid] results in increased expression of DAW1 mRNA (PMID 35163327)
- [the compound co-treated with perfluorooctanoic acid] affects the expression of DBI mRNA (PMID 35163327)
- [the compound co-treated with perfluorooctanoic acid] results in increased expression of DBP mRNA (PMID 35163327)
- [the compound co-treated with perfluorooctanoic acid] results in increased expression of DCLK1 mRNA (PMID 35163327)
- [the compound co-treated with perfluorooctanoic acid] results in decreased expression of DCP2 mRNA (PMID 35163327)
- [the compound co-treated with perfluorooctanoic acid] results in increased expression of DCST1 mRNA (PMID 35163327)
- [the compound co-treated with perfluorooctanoic acid] results in decreased expression of DCUN1D2 mRNA (PMID 35163327)
- [the compound co-treated with perfluorooctanoic acid] results in decreased expression of DDIT4L mRNA (PMID 35163327)
- [the compound co-treated with perfluorooctanoic acid] results in increased expression of DDO mRNA (PMID 35163327)
- [the compound co-treated with perfluorooctanoic acid] results in increased expression of DECR1 mRNA (PMID 35163327)
- [the compound co-treated with perfluorooctanoic acid] results in decreased expression of DEDD2 mRNA (PMID 35163327)
- [the compound co-treated with perfluorooctanoic acid] results in decreased expression of DES mRNA (PMID 35163327)
- [the compound co-treated with perfluorooctanoic acid] results in increased expression of DGAT1 mRNA (PMID 35163327)
- [the compound co-treated with perfluorooctanoic acid] results in increased expression of DGAT2 mRNA (PMID 35163327)
- [the compound co-treated with perfluorooctanoic acid] results in increased expression of DGKB mRNA (PMID 35163327)
- [the compound co-treated with perfluorooctanoic acid] results in decreased expression of DGKI mRNA (PMID 35163327)
- [the compound co-treated with perfluorooctanoic acid] results in increased expression of DHCR7 mRNA (PMID 35163327)
- [the compound co-treated with perfluorooctanoic acid] results in increased expression of DHH mRNA (PMID 35163327)
- [the compound co-treated with perfluorooctanoic acid] results in decreased expression of DHRS7C mRNA (PMID 35163327)
- [the compound co-treated with perfluorooctanoic acid] results in increased expression of DHRS7L1 mRNA (PMID 35163327)
- [the compound co-treated with perfluorooctanoic acid] results in increased expression of DHRS9 mRNA (PMID 35163327)
- [the compound co-treated with perfluorooctanoic acid] results in decreased expression of DIRAS3 mRNA (PMID 35163327)
- [the compound co-treated with perfluorooctanoic acid] results in decreased expression of DLG3 mRNA (PMID 35163327)
- [the compound co-treated with perfluorooctanoic acid] results in decreased expression of DLGAP1 mRNA (PMID 35163327)
- [the compound co-treated with perfluorooctanoic acid] results in decreased expression of DLK2 mRNA (PMID 35163327)
- [the compound co-treated with perfluorooctanoic acid] results in increased expression of DLL4 mRNA (PMID 35163327)
- [the compound co-treated with perfluorooctanoic acid] results in decreased expression of DLX3 mRNA (PMID 35163327)
- [the compound co-treated with perfluorooctanoic acid] results in increased expression of DLX5 mRNA (PMID 35163327)
- [the compound co-treated with perfluorooctanoic acid] results in decreased expression of DMPK mRNA (PMID 35163327)
- [the compound co-treated with perfluorooctanoic acid] results in increased expression of DMRT3 mRNA (PMID 35163327)
- [the compound co-treated with perfluorooctanoic acid] results in decreased expression of DNAH1 mRNA (PMID 35163327)
- [the compound co-treated with perfluorooctanoic acid] results in decreased expression of DNAH11 mRNA (PMID 35163327)
- [the compound co-treated with perfluorooctanoic acid] results in decreased expression of DNAJB5 mRNA (PMID 35163327)
- [the compound co-treated with perfluorooctanoic acid] results in decreased expression of DNAJC6 mRNA (PMID 35163327)
- [the compound co-treated with perfluorooctanoic acid] results in decreased expression of DOK7 mRNA (PMID 35163327)
- [the compound co-treated with perfluorooctanoic acid] results in increased expression of DPEP1 mRNA (PMID 35163327)
- [the compound co-treated with perfluorooctanoic acid] results in decreased expression of DPH6 mRNA (PMID 35163327)
- [the compound co-treated with perfluorooctanoic acid] results in increased expression of DPP4 mRNA (PMID 35163327)
- [the compound co-treated with perfluorooctanoic acid] results in increased expression of DPP6 mRNA (PMID 35163327)
- [the compound co-treated with perfluorooctanoic acid] results in increased expression of DPT mRNA (PMID 35163327)
- [the compound co-treated with perfluorooctanoic acid] affects the expression of DRP2 mRNA (PMID 35163327)
- [the compound co-treated with perfluorooctanoic acid] results in decreased expression of DSC1 mRNA (PMID 35163327)
- [the compound co-treated with perfluorooctanoic acid] results in decreased expression of DSCAM mRNA (PMID 35163327)
- [the compound co-treated with perfluorooctanoic acid] results in decreased expression of DSG1 mRNA (PMID 35163327)
- [the compound co-treated with perfluorooctanoic acid] results in decreased expression of DSG3 mRNA (PMID 35163327)
- [the compound co-treated with perfluorooctanoic acid] results in decreased expression of DSG4 mRNA (PMID 35163327)
- [the compound co-treated with perfluorooctanoic acid] results in decreased expression of DSP mRNA (PMID 35163327)
- [the compound co-treated with perfluorooctanoic acid] results in decreased expression of DTNB mRNA (PMID 35163327)
- [the compound co-treated with perfluorooctanoic acid] results in decreased expression of DUOX2 mRNA (PMID 35163327)
- [the compound co-treated with perfluorooctanoic acid] results in decreased expression of DUSP13A mRNA (PMID 35163327)
- [the compound co-treated with perfluorooctanoic acid] results in decreased expression of DUSP16 mRNA (PMID 35163327)
- [the compound co-treated with perfluorooctanoic acid] results in decreased expression of DUSP26 mRNA (PMID 35163327)
- [the compound co-treated with perfluorooctanoic acid] results in decreased expression of DUSP29 mRNA (PMID 35163327)
- [the compound co-treated with perfluorooctanoic acid] results in decreased expression of DUT mRNA (PMID 35163327)
- [the compound co-treated with perfluorooctanoic acid] results in decreased expression of DZANK1 mRNA (PMID 35163327)
- [the compound co-treated with perfluorooctanoic acid] results in decreased expression of DZIP1-PS1 mRNA (PMID 35163327)
- [the compound co-treated with perfluorooctanoic acid] results in increased expression of EBF3 mRNA (PMID 35163327)
- [the compound co-treated with perfluorooctanoic acid] results in increased expression of EBPL mRNA (PMID 35163327)
- [the compound co-treated with perfluorooctanoic acid] results in increased expression of ECH1 mRNA (PMID 35163327)
- [the compound co-treated with perfluorooctanoic acid] results in increased expression of ECM1 mRNA (PMID 35163327)
- [the compound co-treated with perfluorooctanoic acid] results in increased expression of ECRG4 mRNA (PMID 35163327)
- [the compound co-treated with perfluorooctanoic acid] results in increased expression of EDNRB mRNA (PMID 35163327)
- [the compound co-treated with perfluorooctanoic acid] results in decreased expression of EEF1A2 mRNA (PMID 35163327)
- [the compound co-treated with perfluorooctanoic acid] results in increased expression of EFCAB6 mRNA (PMID 35163327)
- [the compound co-treated with perfluorooctanoic acid] results in increased expression of EFHD1 mRNA (PMID 35163327)
- [the compound co-treated with perfluorooctanoic acid] results in decreased expression of EFNA3 mRNA (PMID 35163327)
- [the compound co-treated with perfluorooctanoic acid] results in decreased expression of EFNA4 mRNA (PMID 35163327)
- [the compound co-treated with perfluorooctanoic acid] results in decreased expression of EFNB3 mRNA (PMID 35163327)
- [the compound co-treated with perfluorooctanoic acid] results in increased expression of EFR3B mRNA (PMID 35163327)
- [the compound co-treated with perfluorooctanoic acid] results in decreased expression of EGFL6 mRNA (PMID 35163327)
- [the compound co-treated with perfluorooctanoic acid] results in decreased expression of EGR1 mRNA (PMID 35163327)
- [the compound co-treated with perfluorooctanoic acid] results in decreased expression of EGR3 mRNA (PMID 35163327)
- [the compound co-treated with perfluorooctanoic acid] results in increased expression of EHD1 mRNA (PMID 35163327)
- [the compound co-treated with perfluorooctanoic acid] results in increased expression of EHD2 mRNA (PMID 35163327)
- [the compound co-treated with perfluorooctanoic acid] results in decreased expression of EIF3EL1 mRNA (PMID 35163327)
- [the compound co-treated with perfluorooctanoic acid] results in increased expression of ELFN1 mRNA (PMID 35163327)
- [the compound co-treated with perfluorooctanoic acid] results in decreased expression of ELMOD1 mRNA (PMID 35163327)
- [the compound co-treated with perfluorooctanoic acid] results in decreased expression of ELN mRNA (PMID 35163327)
- [the compound co-treated with perfluorooctanoic acid] results in decreased expression of ELOC mRNA (PMID 35163327)
- [the compound co-treated with perfluorooctanoic acid] results in decreased expression of ELOVL3 mRNA (PMID 35163327)
- [the compound co-treated with perfluorooctanoic acid] results in decreased expression of ELOVL4 mRNA (PMID 35163327)
- [the compound co-treated with perfluorooctanoic acid] results in decreased expression of EMC6 mRNA (PMID 35163327)
- [the compound co-treated with perfluorooctanoic acid] results in decreased expression of EMID1 mRNA (PMID 35163327)
- [the compound co-treated with perfluorooctanoic acid] results in decreased expression of EMILIN1 mRNA (PMID 35163327)
- [the compound co-treated with perfluorooctanoic acid] results in increased expression of EMILIN2 mRNA (PMID 35163327)
- [the compound co-treated with perfluorooctanoic acid] results in decreased expression of EMILIN3 mRNA (PMID 35163327)
- [the compound co-treated with perfluorooctanoic acid] results in increased expression of EMP3 mRNA (PMID 35163327)
- [the compound co-treated with perfluorooctanoic acid] results in increased expression of EN1 mRNA (PMID 35163327)
- [the compound co-treated with perfluorooctanoic acid] results in increased expression of ENG mRNA (PMID 35163327)
- [the compound co-treated with perfluorooctanoic acid] results in increased expression of ENGASE mRNA (PMID 35163327)
- [the compound co-treated with perfluorooctanoic acid] results in decreased expression of ENO2 mRNA (PMID 35163327)
- [the compound co-treated with perfluorooctanoic acid] results in decreased expression of ENO3 mRNA (PMID 35163327)
- [the compound co-treated with perfluorooctanoic acid] results in increased expression of ENPP3 mRNA (PMID 35163327)
- [the compound co-treated with perfluorooctanoic acid] results in increased expression of ENTPD2 mRNA (PMID 35163327)
- [the compound co-treated with perfluorooctanoic acid] results in decreased expression of ENTPD8 mRNA (PMID 35163327)
- [the compound co-treated with perfluorooctanoic acid] results in increased expression of EPAS1 mRNA (PMID 35163327)
- [the compound co-treated with perfluorooctanoic acid] results in decreased expression of EPHA1 mRNA (PMID 35163327)
- [the compound co-treated with perfluorooctanoic acid] results in decreased expression of EPHA7 mRNA (PMID 35163327)
- [the compound co-treated with perfluorooctanoic acid] results in decreased expression of EPHA8 mRNA (PMID 35163327)
- [the compound co-treated with perfluorooctanoic acid] results in decreased expression of EPHB1 mRNA (PMID 35163327)
- [the compound co-treated with perfluorooctanoic acid] results in decreased expression of EPHB3 mRNA (PMID 35163327)
- [the compound co-treated with perfluorooctanoic acid] results in decreased expression of EPN3 mRNA (PMID 35163327)
- [the compound co-treated with perfluorooctanoic acid] results in increased expression of EPS8L1 mRNA (PMID 35163327)
- [the compound co-treated with perfluorooctanoic acid] results in decreased expression of EPS8L2 mRNA (PMID 35163327)
- [the compound co-treated with perfluorooctanoic acid] results in decreased expression of ERBB3 mRNA (PMID 35163327)
- [the compound co-treated with perfluorooctanoic acid] results in decreased expression of ERBB4 mRNA (PMID 35163327)
- [the compound co-treated with perfluorooctanoic acid] results in increased expression of ESAM mRNA (PMID 35163327)
- [the compound co-treated with perfluorooctanoic acid] results in increased expression of ESM1 mRNA (PMID 35163327)
- [the compound co-treated with perfluorooctanoic acid] results in decreased expression of ESPN mRNA (PMID 35163327)
- [the compound co-treated with butylbenzyl phthalate] affects the expression of ESR1 protein (PMID 35163327)
- [the compound co-treated with perfluorooctanoic acid] results in decreased expression of ESYT3 mRNA (PMID 35163327)
- [the compound co-treated with perfluorooctanoic acid] results in increased expression of ETFB mRNA (PMID 35163327)
- [the compound co-treated with perfluorooctanoic acid] results in decreased expression of ETV4 mRNA (PMID 35163327)
- [the compound co-treated with perfluorooctanoic acid] results in decreased expression of ETV5 mRNA (PMID 35163327)
- [the compound co-treated with perfluorooctanoic acid] results in decreased expression of EXOC3L4 mRNA (PMID 35163327)
- [the compound co-treated with perfluorooctanoic acid] results in decreased expression of EYA1 mRNA (PMID 35163327)
- [the compound co-treated with perfluorooctanoic acid] results in increased expression of EYA2 mRNA (PMID 35163327)
- [the compound co-treated with perfluorooctanoic acid] results in decreased expression of EYA4 mRNA (PMID 35163327)
- [the compound co-treated with perfluorooctanoic acid] results in increased expression of EYA4 mRNA (PMID 35163327)
- [the compound co-treated with perfluorooctanoic acid] results in decreased expression of EZR mRNA (PMID 35163327)
- [the compound co-treated with perfluorooctanoic acid] results in decreased expression of F5 mRNA (PMID 35163327)
- [the compound co-treated with perfluorooctanoic acid] results in increased expression of FA2H mRNA (PMID 35163327)
- [the compound co-treated with perfluorooctanoic acid] affects the expression of FABP3 mRNA (PMID 35163327)
- [the compound co-treated with perfluorooctanoic acid] results in increased expression of FADS3 mRNA (PMID 35163327)
- [the compound co-treated with perfluorooctanoic acid] results in increased expression of FAH mRNA (PMID 35163327)
- [the compound co-treated with perfluorooctanoic acid] results in decreased expression of FAIM mRNA (PMID 35163327)
- [the compound co-treated with perfluorooctanoic acid] results in decreased expression of FAM110C mRNA (PMID 35163327)
- [the compound co-treated with perfluorooctanoic acid] results in increased expression of FAM114A1L1 mRNA (PMID 35163327)
- [the compound co-treated with perfluorooctanoic acid] results in decreased expression of FAM115C mRNA (PMID 35163327)
- [the compound co-treated with perfluorooctanoic acid] results in increased expression of FAM117A mRNA (PMID 35163327)
- [the compound co-treated with perfluorooctanoic acid] results in decreased expression of FAM118B mRNA (PMID 35163327)
- [the compound co-treated with perfluorooctanoic acid] results in decreased expression of FAM131B mRNA (PMID 35163327)
- [the compound co-treated with perfluorooctanoic acid] results in increased expression of FAM160A1 mRNA (PMID 35163327)
- [the compound co-treated with perfluorooctanoic acid] results in increased expression of FAM167B mRNA (PMID 35163327)
- [the compound co-treated with perfluorooctanoic acid] results in decreased expression of FAM169A mRNA (PMID 35163327)
- [the compound co-treated with perfluorooctanoic acid] results in decreased expression of FAM174B mRNA (PMID 35163327)
- [the compound co-treated with perfluorooctanoic acid] results in decreased expression of FAM181B mRNA (PMID 35163327)
- [the compound co-treated with perfluorooctanoic acid] results in decreased expression of FAM184A mRNA (PMID 35163327)
- [the compound co-treated with perfluorooctanoic acid] results in decreased expression of FAM184B mRNA (PMID 35163327)
- [the compound co-treated with perfluorooctanoic acid] results in increased expression of FAM217B mRNA (PMID 35163327)
- [the compound co-treated with perfluorooctanoic acid] results in decreased expression of FAM227A mRNA (PMID 35163327)
- [the compound co-treated with perfluorooctanoic acid] results in decreased expression of FAM25A mRNA (PMID 35163327)
- [the compound co-treated with perfluorooctanoic acid] results in decreased expression of FAM50A mRNA (PMID 35163327)
- [the compound co-treated with perfluorooctanoic acid] results in increased expression of FAM69C mRNA (PMID 35163327)
- [the compound co-treated with perfluorooctanoic acid] results in decreased expression of FAM83B mRNA (PMID 35163327)
- [the compound co-treated with perfluorooctanoic acid] results in decreased expression of FAM83C mRNA (PMID 35163327)
- [the compound co-treated with perfluorooctanoic acid] results in decreased expression of FAM83E mRNA (PMID 35163327)
- [the compound co-treated with perfluorooctanoic acid] results in decreased expression of FAM83H mRNA (PMID 35163327)
- [the compound co-treated with perfluorooctanoic acid] results in decreased expression of FAM84A mRNA (PMID 35163327)

Compound: Zeranol (MeSH D015029)
